Candidate Homo sapiens genes, from OCR of the figure and alias matching: CTNNB1, SMN2, SMN1, CDH13, SNCG, DMBT1, ANXA6, TACR1, FOXF1, APC, PIGF, ZC3H18, PRKCE, TNIP1, FANCA, PC, SMAD2, NMUR2, HINT1, BCL2, PPP2R2B, LAMA3

Caption: Activating mutations in β-catenin (CTNNB1) or mutations in members of its destruction complex (AXIN1; CSNK1A1) correlate with sensitivity to navitoclax (A). Previous studies have linked the Wnt/β-catenin pathway to expression of Bcl2 family members (B). An elastic-net regression model (black circles: observed; red crosses: predicted; weighted root-mean-squared error: 1.45) predicts AUC sensitivity values across CCLs treated with navitoclax (C). Heatmap depicts model features (rows; e.g., mutation, copy number) sorted by descending weight (black bars) across all CCLs tested (columns). Scale represents range of normalized values between -3 and 3 (red: relative higher copy number, presence of mutation; blue: relative lower copy number). All model features () were input to Ingenuity Pathway Analysis () and the highest-scoring network (D) contains β-catenin as a central node (p=10−38). The network contains members of the β-catenin pathway present in the regression model (brown), other genes present in the model (dark grey), and molecular interactions with non-regression-model features (light grey). See also and .
Paper: An interactive resource to identify cancer genetic and lineage dependencies targeted by small molecules. Amrita Basu, et al. Cell. ;154(5):1151-1161. PMC3954635, F4
Pathway figure: Beta-catenin pathway
